Tumor expressed CD200 inhibits the expansion of myeloid cells in TME
CD200-CD200R pathway in the regulation of tumor immune microenvironment and immunotherapy. Jin-Qing Liu, et al. Adv Exp Med Biol. ;1223:155-165. PMC7339106, Fig.3

Cancer cells are known to recruit myeloid cells to the tumor microenvironment through the secretion of myeloid cell growth factors such as M-CSF-1. When the CD200-CD200R axis is intact (left panel), tumor expressed CD200 can inhibit myeloid cell expansion via interaction with CD200R. In the absence of CD200-CD200R interaction (right panel), significant expansion of myeloid cells occur. However, the types of myeloid cells that expand may depend on available factors driving myeloid cell differentiation in the tumor microenvironment.

Automatic matches of the figure's words to Homo sapiens gene names (unchecked): CD200, MICE, TAM
